# ZNF461 (zinc finger protein 461)

Organism: Homo sapiens
Source: CollecTRI
Content: signed transcription factor to target gene interactions collected from curated and text-mined resources

Repressed targets (3):
- CYP19A1 (cytochrome P450 family 19 subfamily A member 1): ExTRI, GEREDB; PMID 19822197
- NR5A2 (nuclear receptor subfamily 5 group A member 2): ExTRI, GEREDB; PMID 19822197
- SF1 (splicing factor 1): ExTRI (sign from the factor's usual mode); PMID 16595694, 19822197
